Pathway figure: Metabolic pathway map of the flavonoid-related biosynthesis pathways
Paper: Transcriptome and metabolome analyses revealed the main profiles contributing the mild aroma characteristics of Artemisia stolonifera. Ye Cao, et al. Front Plant Sci. 2025 Nov 26;16(NA). PMC12689896, F8
Text mining of the figure suggests these Homo sapiens genes: AN, COMT, COMA, CAD

Caption: Metabolic pathway map of the flavonoid-related biosynthesis pathways. Small squares and circles indicate the expressed levels of unigenes/metabolites, and red/green/yellow graphics indicates up/down/both up- and downregulated genes or metabolites in the AS group
